Histamine
Cavia, Comparative Toxicogenomics Database, MeSH D006632

Effects on cell and tissue processes:
- Histamine results in increased vasoconstriction, in Basilar Artery (PMID 1436655)
- Histamine results in increased vasodilation (PMID 21381763)
